Organism: Xanthomonas campestris pv. campestris str. 8004
Source: CollecTF

Repressed targets (4):
Operon XC_2472 to XC_2471
  - XC_2472: site AAGTGTTATAAAGTAACACTAGTCGCG at NC_007086.1:2990702-2990728, DNA-array expression analysis, DNAse footprinting, EMSA, In-vitro transcription, Multiple sequence alignment (MSA), RACE PCR, PMID 18586823
  - XC_2471
- XC_0267: site GGCGAGTTGTTATACAGTAACATTTCTAG at NC_007086.1:321410-321438, DNA-array expression analysis, DNAse footprinting, EMSA, In-vitro transcription, Multiple sequence alignment (MSA), RACE PCR, PMID 18586823
- XC_3788: site ATTGATACGTTATCACATTGCGCCCCGCGCT at NC_007086.1:4483290-4483320, DNA-array expression analysis, DNAse footprinting, EMSA, In-vitro transcription, Multiple sequence alignment (MSA), RACE PCR, PMID 18586823

Regulon: Zur regulon
Regulator gene: Q8PAL3
